Glycolysis in Populus euphratica (Euphrates poplar)

Class: Carbohydrate degradation

Sub-pathway: pyruvate from D-glyceraldehyde 3-phosphate
Step 4 of 5: Enolase, UniProt P84541, EC 4.2.1.11
  (2R)-2-phosphoglycerate = phosphoenolpyruvate + H2O [RHEA:10164]
  Cofactors: Mg(2+)
  Location: Cytoplasm
